Nickel (part 1 of 3)
Mus musculus, Comparative Toxicogenomics Database, MeSH D009532

Nickel results in increased expression of mRNA:
- Akap12, Angptl4, Btg2, Ccn1, Ccr4, Cdkn1a, Col3a1, Cstb, Dusp1, Eif1a, Eln, Fcgr3, Fos, Iigp1, Il4ra, Klf6, Klhl2, Lcn2, Lgals3, Lilrb4b, Litaf, Lox, Lrg1, Ltbp1, Ltf, Mal, Mcl1, Mkrn3, Mt1, Myc, Nfkbia, Nr4a1, Osmr, Pla2g7, Ptges, Ptx3, Rbm3, Retnlb, S100a8, Serpina3g, Serpind1, Slfn4, Sphk1, Spp1, Steap4, Tgfbi, Tnc, Tpm1, Txnrd1, Zfp36 (PMID 12540486)
- Cap2, Caprin1, Cdc14a, Cyp7a1, Egln3, Esd, H1f2, Ier3, Itsn1, Mef2c, Mylk, Ndrg1, Nsd2, Plcb1, Prps2, Saa1, Tmem45a (PMID 18922574)
- Aim2, Casp1, Il18, Il1b, Pycard, Txnip (PMID 36504304)
- Hk2, Ldha, Slc16a3, Slc2a1 (PMID 27452194)
- Cd36, Egln2, Nras (PMID 20053437)
- Hdc, Ptgs2 (PMID 19839048)
- Hmox1 (PMID 23788629)
- Nos2 (PMID 23788631)

Nickel results in decreased expression of mRNA:
- Abcg1, Acvrl1, Adgre5, Adh1, Alas1, Antxr1, Apln, Aplnr, Bmp2k, Btbd1, Btnl2, Ca5a, Cdh13, Cdkl2, Chst2, Clec10a, Cxcl12, Cyp2b10, Cyp2f2, Dpp4, Epb41l3, Fasn, Fgf1, Fhl1, H2-Eb1, Hba, Hc, Hey1, Icam2, Llgl2, Ltbp4, Mapt, Meox2, Mrps18b, Nfix, Nherf2, Nrp, Pde4dip, Pex16, Pon1, Rbp1, Rsu1, Scgb3a2, Sftpa1, Sftpb, Sftpc, Thbs3, Timm17a, Tnfrsf19, TP53BP2, Zbp1 (PMID 12540486)
- Cdc5l, Cpsf2, Dek, Fgf7, Hnrnpk, Hsp90aa1, Myg1, Nexn, Pfn2, Ppp1r12a, Srsf6, Tmpo, Trim23, Uba5, Vcl (PMID 18922574)
- Ogg1, Rad18 (PMID 22641096)

Nickel results in increased expression of protein:
- Cxcl2, Il1b, Il6 (PMID 11919079)
- Casp1, Pycard (PMID 36504304)
- Kdm3a (PMID 20881000)
- Ptgs2 (PMID 27452194)

Nickel analog results in increased expression of protein:
- Alb, Ckm, Serpina1c (PMID 25144474)
- Mlh1, Rassf1 (PMID 24579805)
- Ptgs2 (PMID 22571318)

Nickel analog results in decreased expression of protein alternative form:
- Apoa4, Clu, Plg (PMID 25144474)

Nickel analog results in decreased expression of mRNA:
- Ccl2, Cxcr4, Kdr (PMID 25144474)

Nickel analog results in increased expression of mRNA:
- Mlh1, Rassf1 (PMID 24579805)

Nickel analog results in decreased expression of protein:
- Afp (PMID 25144474)

Nickel analog results in decreased activity of protein:
- Cat (PMID 25169089)

Nickel results in increased activity of protein:
- Nos3 (PMID 12540486)

Interactions in context:
- Acetylcysteine inhibits the reaction [[nickel chloride results in increased abundance of Nickel] which results in increased expression of ACTA2 protein] (PMID 38488660)
- [nickel chloride results in increased abundance of Nickel] which results in increased expression of ACTA2 mRNA (PMID 38488660)
- [nickel chloride results in increased abundance of Nickel] which results in increased expression of ACTA2 protein (PMID 38488660)
- [Zinc co-treated with Nickel co-treated with Cobalt] affects the reaction [Dietary Fats affects the expression of ADGRE1 mRNA] (PMID 23503329)
- Melatonin affects the reaction [Nickel affects the reaction [SELENOM protein affects the expression of AIM2 mRNA]] (PMID 36504304)
- Melatonin inhibits the reaction [Nickel results in increased expression of AIM2 mRNA] (PMID 36504304)
- Nickel affects the reaction [Melatonin affects the reaction [SELENOM protein affects the expression of AIM2 mRNA]] (PMID 36504304)
- Nickel affects the reaction [SELENOM protein affects the expression of AIM2 mRNA] (PMID 36504304)
- Nickel inhibits the reaction [Melatonin results in decreased expression of AIM2 mRNA] (PMID 36504304)
- 2-(4-morpholinyl)-8-phenyl-4H-1-benzopyran-4-one inhibits the reaction [Melatonin inhibits the reaction [[nickel chloride results in increased abundance of Nickel] which results in decreased expression of AKT1 mRNA]] (PMID 35568058)
- 2-(4-morpholinyl)-8-phenyl-4H-1-benzopyran-4-one inhibits the reaction [Melatonin inhibits the reaction [[nickel chloride results in increased abundance of Nickel] which results in decreased phosphorylation of AKT1 protein]] (PMID 35568058)
- 2-(4-morpholinyl)-8-phenyl-4H-1-benzopyran-4-one promotes the reaction [[nickel chloride results in increased abundance of Nickel] which results in decreased expression of AKT1 mRNA] (PMID 35568058)
- 2-(4-morpholinyl)-8-phenyl-4H-1-benzopyran-4-one promotes the reaction [[nickel chloride results in increased abundance of Nickel] which results in decreased phosphorylation of AKT1 protein] (PMID 35568058)
- Melatonin inhibits the reaction [[nickel chloride results in increased abundance of Nickel] which results in decreased expression of AKT1 mRNA] (PMID 35568058)
- Melatonin inhibits the reaction [[nickel chloride results in increased abundance of Nickel] which results in decreased phosphorylation of AKT1 protein] (PMID 35568058)
- [nickel chloride results in increased abundance of Nickel] which results in decreased expression of AKT1 mRNA (PMID 35568058)
- [nickel chloride results in increased abundance of Nickel] which results in decreased phosphorylation of AKT1 protein (PMID 35568058)
- Nickel promotes the reaction [Particulate Matter results in decreased phosphorylation of AKT1 protein] (PMID 23788629)
- 2-(4-morpholinyl)-8-phenyl-4H-1-benzopyran-4-one inhibits the reaction [Melatonin inhibits the reaction [[nickel chloride results in increased abundance of Nickel] which results in increased expression of ATG5 mRNA]] (PMID 35568058)
- 2-(4-morpholinyl)-8-phenyl-4H-1-benzopyran-4-one promotes the reaction [[nickel chloride results in increased abundance of Nickel] which results in increased expression of ATG5 mRNA] (PMID 35568058)
- Melatonin inhibits the reaction [[nickel chloride results in increased abundance of Nickel] which results in increased expression of ATG5 mRNA] (PMID 35568058)
- [nickel chloride results in increased abundance of Nickel] which results in increased expression of ATG5 mRNA (PMID 35568058)
- 2-(4-morpholinyl)-8-phenyl-4H-1-benzopyran-4-one inhibits the reaction [Melatonin inhibits the reaction [[nickel chloride results in increased abundance of Nickel] which results in increased expression of ATG7 mRNA]] (PMID 35568058)
- 2-(4-morpholinyl)-8-phenyl-4H-1-benzopyran-4-one inhibits the reaction [Melatonin inhibits the reaction [[nickel chloride results in increased abundance of Nickel] which results in increased expression of ATG7 protein]] (PMID 35568058)
- 2-(4-morpholinyl)-8-phenyl-4H-1-benzopyran-4-one promotes the reaction [[nickel chloride results in increased abundance of Nickel] which results in increased expression of ATG7 mRNA] (PMID 35568058)
- 2-(4-morpholinyl)-8-phenyl-4H-1-benzopyran-4-one promotes the reaction [[nickel chloride results in increased abundance of Nickel] which results in increased expression of ATG7 protein] (PMID 35568058)
- Melatonin inhibits the reaction [[nickel chloride results in increased abundance of Nickel] which results in increased expression of ATG7 mRNA] (PMID 35568058)
- Melatonin inhibits the reaction [[nickel chloride results in increased abundance of Nickel] which results in increased expression of ATG7 protein] (PMID 35568058)
- [nickel chloride results in increased abundance of Nickel] which results in increased expression of ATG7 mRNA (PMID 35568058)
- [nickel chloride results in increased abundance of Nickel] which results in increased expression of ATG7 protein (PMID 35568058)
- 2-(4-morpholinyl)-8-phenyl-4H-1-benzopyran-4-one inhibits the reaction [Melatonin inhibits the reaction [[nickel chloride results in increased abundance of Nickel] which results in increased expression of BECN1 mRNA]] (PMID 35568058)
- 2-(4-morpholinyl)-8-phenyl-4H-1-benzopyran-4-one inhibits the reaction [Melatonin inhibits the reaction [[nickel chloride results in increased abundance of Nickel] which results in increased expression of BECN1 protein]] (PMID 35568058)
- 2-(4-morpholinyl)-8-phenyl-4H-1-benzopyran-4-one promotes the reaction [[nickel chloride results in increased abundance of Nickel] which results in increased expression of BECN1 mRNA] (PMID 35568058)
- 2-(4-morpholinyl)-8-phenyl-4H-1-benzopyran-4-one promotes the reaction [[nickel chloride results in increased abundance of Nickel] which results in increased expression of BECN1 protein] (PMID 35568058)
- Melatonin inhibits the reaction [[nickel chloride results in increased abundance of Nickel] which results in increased expression of BECN1 mRNA] (PMID 35568058)
- Melatonin inhibits the reaction [[nickel chloride results in increased abundance of Nickel] which results in increased expression of BECN1 protein] (PMID 35568058)
- [nickel chloride results in increased abundance of Nickel] which results in increased expression of BECN1 mRNA (PMID 35568058)
- [nickel chloride results in increased abundance of Nickel] which results in increased expression of BECN1 protein (PMID 35568058)
- [nickel chloride results in increased abundance of Nickel] which results in increased expression of BNIP3 mRNA (PMID 36794572)
- [nickel chloride results in increased abundance of Nickel] which results in increased expression of BNIP3 protein (PMID 36794572)
- Nickel inhibits the reaction [CACNA1H protein results in increased transport of Calcium] (PMID 11897840)
- MT1 affects the reaction [Nickel affects the expression of CALR3 mRNA] (PMID 16166738)
- MT2 affects the reaction [Nickel affects the expression of CALR3 mRNA] (PMID 16166738)
- MT1 affects the reaction [Nickel affects the expression of CANX mRNA] (PMID 16166738)
- MT2 affects the reaction [Nickel affects the expression of CANX mRNA] (PMID 16166738)
- Melatonin affects the reaction [[SELENOM protein affects the susceptibility to Nickel] which affects the expression of CASP1 mRNA] (PMID 36504304)
- Melatonin affects the reaction [[SELENOM protein affects the susceptibility to Nickel] which affects the expression of CASP1 protein] (PMID 36504304)
- Melatonin inhibits the reaction [Nickel results in increased expression of CASP1 mRNA] (PMID 36504304)
- [SELENOM protein affects the susceptibility to Nickel] which affects the expression of CASP1 mRNA (PMID 36504304)
- [SELENOM protein affects the susceptibility to Nickel] which affects the expression of CASP1 protein (PMID 36504304)
- Acetylcysteine inhibits the reaction [[nickel chloride results in increased abundance of Nickel] which results in decreased activity of CAT protein] (PMID 38488660)
- [nickel chloride results in increased abundance of Nickel] which results in decreased activity of CAT protein (PMID 38488660)
- TNF protein inhibits the reaction [[Zinc co-treated with Nickel co-treated with Cobalt co-treated with 1-Methyl-3-isobutylxanthine co-treated with Dexamethasone co-treated with INS1 protein] results in increased expression of CCL17 mRNA] (PMID 23503329)
- [Zinc co-treated with Nickel co-treated with Cobalt co-treated with 1-Methyl-3-isobutylxanthine co-treated with Dexamethasone co-treated with INS1 protein] results in increased expression of CCL17 mRNA (PMID 23503329)
- TNF protein inhibits the reaction [[Zinc co-treated with Nickel co-treated with Cobalt co-treated with 1-Methyl-3-isobutylxanthine co-treated with Dexamethasone co-treated with INS1 protein] results in increased expression of CCL19 mRNA] (PMID 23503329)
- [Zinc co-treated with Nickel co-treated with Cobalt co-treated with 1-Methyl-3-isobutylxanthine co-treated with Dexamethasone co-treated with INS1 protein] results in increased expression of CCL19 mRNA (PMID 23503329)
- CCL2 protein affects the reaction [TBX21 gene mutant form results in increased susceptibility to Nickel analog] (PMID 24499286)
- CCL2 protein affects the reaction [[TBX21 gene mutant form results in increased susceptibility to Nickel analog] which results in increased expression of MUC5AC mRNA] (PMID 24499286)
- [TBX21 gene mutant form results in increased susceptibility to Nickel analog] which results in increased expression of CCL2 protein (PMID 24499286)
- TNF protein promotes the reaction [[Zinc co-treated with Nickel co-treated with Cobalt co-treated with 1-Methyl-3-isobutylxanthine co-treated with Dexamethasone co-treated with INS1 protein] results in decreased expression of CCL2 mRNA] (PMID 23503329)
- [Zinc co-treated with Nickel co-treated with Cobalt] affects the reaction [Dietary Fats affects the expression of CCL2 mRNA] (PMID 23503329)
- [Zinc co-treated with Nickel co-treated with Cobalt co-treated with 1-Methyl-3-isobutylxanthine co-treated with Dexamethasone co-treated with INS1 protein] results in decreased expression of CCL2 mRNA (PMID 23503329)
- TNF protein promotes the reaction [[Zinc co-treated with Nickel co-treated with Cobalt co-treated with 1-Methyl-3-isobutylxanthine co-treated with Dexamethasone co-treated with INS1 protein] results in decreased expression of CCL20 mRNA] (PMID 23503329)
- [Zinc co-treated with Nickel co-treated with Cobalt co-treated with 1-Methyl-3-isobutylxanthine co-treated with Dexamethasone co-treated with INS1 protein] results in decreased expression of CCL20 mRNA (PMID 23503329)
- [Zinc co-treated with Nickel co-treated with Cobalt co-treated with 1-Methyl-3-isobutylxanthine co-treated with Dexamethasone co-treated with INS1 protein] results in increased expression of CCL24 mRNA (PMID 23503329)
- [Zinc co-treated with Nickel co-treated with Cobalt co-treated with 1-Methyl-3-isobutylxanthine co-treated with Dexamethasone co-treated with INS1 protein] results in increased expression of CCL25 mRNA (PMID 23503329)
- [Zinc co-treated with Nickel co-treated with Cobalt co-treated with 1-Methyl-3-isobutylxanthine co-treated with Dexamethasone co-treated with INS1 protein] results in increased expression of CCL27 mRNA (PMID 23503329)
- [Zinc co-treated with Nickel co-treated with Cobalt co-treated with 1-Methyl-3-isobutylxanthine co-treated with Dexamethasone co-treated with INS1 protein] results in decreased expression of CCL5 mRNA (PMID 23503329)
- TNF protein promotes the reaction [[Zinc co-treated with Nickel co-treated with Cobalt co-treated with 1-Methyl-3-isobutylxanthine co-treated with Dexamethasone co-treated with INS1 protein] results in decreased expression of CCL7 mRNA] (PMID 23503329)
- [Zinc co-treated with Nickel co-treated with Cobalt co-treated with 1-Methyl-3-isobutylxanthine co-treated with Dexamethasone co-treated with INS1 protein] results in decreased expression of CCL7 mRNA (PMID 23503329)
- TNF protein promotes the reaction [[Zinc co-treated with Nickel co-treated with Cobalt co-treated with 1-Methyl-3-isobutylxanthine co-treated with Dexamethasone co-treated with INS1 protein] results in decreased expression of CCL8 mRNA] (PMID 23503329)
- [Zinc co-treated with Nickel co-treated with Cobalt co-treated with 1-Methyl-3-isobutylxanthine co-treated with Dexamethasone co-treated with INS1 protein] results in decreased expression of CCL8 mRNA (PMID 23503329)
- TNF protein promotes the reaction [[Zinc co-treated with Nickel co-treated with Cobalt co-treated with 1-Methyl-3-isobutylxanthine co-treated with Dexamethasone co-treated with INS1 protein] results in decreased expression of CCL9 mRNA] (PMID 23503329)
- [Zinc co-treated with Nickel co-treated with Cobalt co-treated with 1-Methyl-3-isobutylxanthine co-treated with Dexamethasone co-treated with INS1 protein] results in decreased expression of CCL9 mRNA (PMID 23503329)
- CD80 protein results in increased susceptibility to Nickel (PMID 19844976)
- CD86 protein results in increased susceptibility to Nickel (PMID 19844976)
- Acetylcysteine inhibits the reaction [[nickel chloride results in increased abundance of Nickel] which results in decreased expression of CDH1 protein] (PMID 38488660)
- [nickel chloride results in increased abundance of Nickel] which results in decreased expression of CDH1 mRNA (PMID 38488660)
- [nickel chloride results in increased abundance of Nickel] which results in decreased expression of CDH1 protein (PMID 38488660)
- Acetylcysteine inhibits the reaction [[nickel chloride results in increased abundance of Nickel] which results in increased expression of CDH2 protein] (PMID 38488660)
- [nickel chloride results in increased abundance of Nickel] which results in increased expression of CDH2 mRNA (PMID 38488660)
- [nickel chloride results in increased abundance of Nickel] which results in increased expression of CDH2 protein (PMID 38488660)
- [Zinc co-treated with Nickel co-treated with Cobalt co-treated with 1-Methyl-3-isobutylxanthine co-treated with Dexamethasone co-treated with INS1 protein] results in increased expression of CKLF mRNA (PMID 23503329)
- Acetylcysteine inhibits the reaction [[nickel chloride results in increased abundance of Nickel] which results in increased expression of COL1A1 protein] (PMID 38488660)
- [nickel chloride results in increased abundance of Nickel] which results in increased expression of COL1A1 protein (PMID 38488660)
- [nickel chloride results in increased abundance of Nickel] which results in increased expression of COL1A2 mRNA (PMID 38488660)
- MT1 affects the reaction [Nickel affects the expression of COPG2 mRNA] (PMID 16166738)
- MT2 affects the reaction [Nickel affects the expression of COPG2 mRNA] (PMID 16166738)
- TNF protein promotes the reaction [[Zinc co-treated with Nickel co-treated with Cobalt co-treated with 1-Methyl-3-isobutylxanthine co-treated with Dexamethasone co-treated with INS1 protein] results in decreased expression of CX3CL1 mRNA] (PMID 23503329)
- [Zinc co-treated with Nickel co-treated with Cobalt co-treated with 1-Methyl-3-isobutylxanthine co-treated with Dexamethasone co-treated with INS1 protein] results in decreased expression of CX3CL1 mRNA (PMID 23503329)
- TNF protein inhibits the reaction [[Zinc co-treated with Nickel co-treated with Cobalt co-treated with 1-Methyl-3-isobutylxanthine co-treated with Dexamethasone co-treated with INS1 protein] results in increased expression of CXCL1 mRNA] (PMID 23503329)
- [Zinc co-treated with Nickel co-treated with Cobalt co-treated with 1-Methyl-3-isobutylxanthine co-treated with Dexamethasone co-treated with INS1 protein] results in increased expression of CXCL1 mRNA (PMID 23503329)
- TNF protein inhibits the reaction [[Zinc co-treated with Nickel co-treated with Cobalt co-treated with 1-Methyl-3-isobutylxanthine co-treated with Dexamethasone co-treated with INS1 protein] results in increased expression of CXCL10 mRNA] (PMID 23503329)
- [Zinc co-treated with Nickel co-treated with Cobalt] affects the reaction [Dietary Fats affects the expression of CXCL10 mRNA] (PMID 23503329)
- [Zinc co-treated with Nickel co-treated with Cobalt co-treated with 1-Methyl-3-isobutylxanthine co-treated with Dexamethasone co-treated with INS1 protein] results in increased expression of CXCL10 mRNA (PMID 23503329)
- [Zinc co-treated with Nickel co-treated with Cobalt co-treated with 1-Methyl-3-isobutylxanthine co-treated with Dexamethasone co-treated with INS1 protein] results in decreased expression of CXCL11 mRNA (PMID 23503329)
- TNF protein inhibits the reaction [[Zinc co-treated with Nickel co-treated with Cobalt co-treated with 1-Methyl-3-isobutylxanthine co-treated with Dexamethasone co-treated with INS1 protein] results in increased expression of CXCL12 mRNA] (PMID 23503329)
- [Zinc co-treated with Nickel co-treated with Cobalt co-treated with 1-Methyl-3-isobutylxanthine co-treated with Dexamethasone co-treated with INS1 protein] results in increased expression of CXCL12 mRNA (PMID 23503329)
- TNF protein promotes the reaction [[Zinc co-treated with Nickel co-treated with Cobalt co-treated with 1-Methyl-3-isobutylxanthine co-treated with Dexamethasone co-treated with INS1 protein] results in decreased expression of CXCL16 mRNA] (PMID 23503329)
- [Zinc co-treated with Nickel co-treated with Cobalt co-treated with 1-Methyl-3-isobutylxanthine co-treated with Dexamethasone co-treated with INS1 protein] results in decreased expression of CXCL16 mRNA (PMID 23503329)
- TNF protein promotes the reaction [[Zinc co-treated with Nickel co-treated with Cobalt co-treated with 1-Methyl-3-isobutylxanthine co-treated with Dexamethasone co-treated with INS1 protein] results in decreased expression of CXCL2 mRNA] (PMID 23503329)
- [Zinc co-treated with Nickel co-treated with Cobalt co-treated with 1-Methyl-3-isobutylxanthine co-treated with Dexamethasone co-treated with INS1 protein] results in decreased expression of CXCL2 mRNA (PMID 23503329)
- TNF protein promotes the reaction [[Zinc co-treated with Nickel co-treated with Cobalt co-treated with 1-Methyl-3-isobutylxanthine co-treated with Dexamethasone co-treated with INS1 protein] results in decreased expression of CXCL5 mRNA] (PMID 23503329)
- [Zinc co-treated with Nickel co-treated with Cobalt co-treated with 1-Methyl-3-isobutylxanthine co-treated with Dexamethasone co-treated with INS1 protein] results in decreased expression of CXCL5 mRNA (PMID 23503329)
